Equation: (7S)-salutaridinol + acetyl-CoA = (7S)-O-acetylsalutaridinol + CoA
Left side:
- (7S)-salutaridinol [(7S)-salutaridinol(1+)]: CHEBI:58463; formula C19H24NO4, charge 1; SMILES COC1=C[C@]23CC[NH+](C)[C@H](Cc4ccc(OC)c(O)c42)C3=C[C@@H]1O
- acetyl-CoA [acetyl-CoA(4−)]: CHEBI:57288; formula C23H34N7O17P3S, charge -4; SMILES CC(=O)SCCNC(=O)CCNC(=O)[C@H](O)C(C)(C)COP(=O)([O-])OP(=O)([O-])OC[C@H]1O[C@@H](n2cnc3c(N)ncnc32)[C@H](O)[C@@H]1OP(=O)([O-])[O-]
Right side:
- (7S)-O-acetylsalutaridinol [7-O-acetylsalutaridinol(1+)]: CHEBI:57672; formula C21H26NO5, charge 1; SMILES COC1=C[C@]23CC[NH+](C)[C@H](Cc4ccc(OC)c(O)c42)C3=C[C@@H]1OC(C)=O
- CoA [coenzyme A(4−)]: CHEBI:57287; formula C21H32N7O16P3S, charge -4; SMILES CC(C)(COP(=O)([O-])OP(=O)([O-])OC[C@H]1O[C@@H](n2cnc3c(N)ncnc32)[C@H](O)[C@@H]1OP(=O)([O-])[O-])[C@@H](O)C(=O)NCCC(=O)NCCS
Reaction SMILES (left to right): COC1=CC=C2C[C@@H]3C4=C[C@H](O)C(OC)=C[C@]4(CC[NH+]3C)C2=C1O.CC(=O)SCCNC(=O)CCNC(=O)[C@H](O)C(C)(C)COP(=O)([O-])OP(=O)([O-])OC[C@H]1O[C@@H](N2C=NC3=C2N=CN=C3N)[C@H](O)[C@@H]1OP(=O)([O-])[O-]>>COC1=CC=C2C[C@@H]3C4=C[C@H](OC(C)=O)C(OC)=C[C@]4(CC[NH+]3C)C2=C1O.CC(C)(COP(=O)([O-])OP(=O)([O-])OC[C@H]1O[C@@H](N2C=NC3=C2N=CN=C3N)[C@H](O)[C@@H]1OP(=O)([O-])[O-])[C@@H](O)C(=O)NCCC(=O)NCCS
Status: approved, chemically balanced.

Enzymes curated in Swiss-Prot (1 proteins, 1 organisms):
- Papaver somniferum (Opium poppy): SALAT (Q94FT4; experimental; PMID:11404355, PMID:22098111, PMID:8537369)

Literature: PMID:8537369, PMID:11404355

Enzyme classification: EC 2.3.1.150, salutaridinol 7-O-acetyltransferase
Gene Ontology function: GO:0047180 salutaridinol 7-O-acetyltransferase activity
Cross-references: MetaCyc 2.3.1.150-RXN; KEGG R04723
Rhea entry RHEA:22856.
